SPDYA (speedy homolog A (Xenopus laevis))
Signalling relations curated in SPIKE. Organism: Homo sapiens.

- Interacts with: UBC (IP) [PMID 19622356]; SKP2 (IP) [PMID 19622356]